Relations of Homo sapiens XRCC5 in PhosphoSitePlus, through Pathway Commons

XRCC5 has its phosphorylation controlled by PRKDC [PMID 10026262, 15941674, 21712546, 24275569].